Curated chemical-gene interactions, Comparative Toxicogenomics Database
Organism: Coturnix japonica

The compound results in increased expression of mRNA:
- CYP1A1, CYP1A5 (PMID 23142756)

Compound: 2,3',4,4',5-pentachlorobiphenyl (MeSH C070055)
